Pathway figure: Signal transduction pathways integrate activity of multiple cytokines
Paper: Modulation of learning and memory by cytokines: signaling mechanisms and long term consequences. Elissa J. Donzis, et al. Neurobiol Learn Mem. ;0:68-77. PMC4250287, F2

Caption: Signal transduction pathways integrate activity of multiple cytokines. For example, despite opposing effects on the modulation of memory, IL-6 and IL-10 converge on the JAK/STAT3 pathway. STAT3 mediates transcription of SOCS3 which forms an inhibitory feedback pathway, blocking JAK/STAT3 signaling specifically at the IL-6 receptor complex. Thus high STAT3 activity with low SOCS3 suggests preferential IL-6 mediated outcomes, whereas STAT3 and high SOCS3 activity suggests IL-10 dominated signaling. Patterns of intracellular signaling cascades during inflammation therefore provide complementary information about the role of networked cytokine activation on learning and memory.JAK Janus kinase; STAT3 Signal transduction and transcription 3; IL-6 Interleukin 6; IL-10 interleukin 10; IL-6R Interleukin 6 receptor; IL-10R Interleukin 10 receptor; gp130 Glycoprotein130; SOCS3 Suppressor of Cytokine Signaling 3
